Left side:
- isoheptadecanoyl-coA [isoheptadecanoyl-CoA(4−)]: CHEBI:71461; formula C38H64N7O17P3S, charge -4; SMILES CC(C)CCCCCCCCCCCCCC(=O)SCCNC(=O)CCNC(=O)[C@H](O)C(C)(C)COP(=O)([O-])OP(=O)([O-])OC[C@H]1O[C@@H](n2cnc3c(N)ncnc32)[C@H](O)[C@@H]1OP(=O)([O-])[O-]
- O2 [dioxygen]: CHEBI:15379; formula O2, charge 0; SMILES O=O
Right side:
- (2E)-15-methylhexadecenoyl-CoA [(E)-isoheptadec-2-enoyl-CoA(4−)]: CHEBI:71462; formula C38H62N7O17P3S, charge -4; SMILES CC(C)CCCCCCCCCCC/C=C/C(=O)SCCNC(=O)CCNC(=O)[C@H](O)C(C)(C)COP(=O)([O-])OP(=O)([O-])OC[C@H]1O[C@@H](n2cnc3c(N)ncnc32)[C@H](O)[C@@H]1OP(=O)([O-])[O-]
- H2O2 [hydrogen peroxide]: CHEBI:16240; formula H2O2, charge 0; SMILES OO
Reaction SMILES (left to right): CC(C)CCCCCCCCCCCCCC(=O)SCCNC(=O)CCNC(=O)[C@H](O)C(C)(C)COP(=O)([O-])OP(=O)([O-])OC[C@H]1O[C@@H](N2C=NC3=C2N=CN=C3N)[C@H](O)[C@@H]1OP(=O)([O-])[O-].O=O>>CC(C)CCCCCCCCCCC/C=C/C(=O)SCCNC(=O)CCNC(=O)[C@H](O)C(C)(C)COP(=O)([O-])OP(=O)([O-])OC[C@H]1O[C@@H](N2C=NC3=C2N=CN=C3N)[C@H](O)[C@@H]1OP(=O)([O-])[O-].[H]OO[H]
Status: approved, chemically balanced.

Enzymes curated in Swiss-Prot (4 proteins, 4 organisms):
- Mus musculus (Mouse): Acox2, Peroxisomal acyl-coenzyme A oxidase 2 (Q9QXD1; physiological direction left-to-right; experimental; PMID:40963015)
- Homo sapiens (Human): ACOX2, Peroxisomal acyl-coenzyme A oxidase 2 (Q99424; physiological direction left-to-right; by similarity)
- Oryctolagus cuniculus (Rabbit): ACOX2, Peroxisomal acyl-coenzyme A oxidase 2 (O02767; physiological direction left-to-right; by similarity)
- Rattus norvegicus (Rat): Acox2, Peroxisomal acyl-coenzyme A oxidase 2 (P97562; physiological direction left-to-right; by similarity)

Literature: PMID:40963015

These participants make up RHEA:86619: isoheptadecanoyl-coA + O2 = (2E)-15-methylhexadecenoyl-CoA + H2O2
Specific form of: a 2,3-saturated acyl-CoA + O2 = a (2E)-enoyl-CoA + H2O2 (RHEA:38959)
